lipid IVA palmitoyltransferase
Rhea reaction RHEA:74283

Enzyme classification: EC 2.3.1.251, lipid IVA palmitoyltransferase
Equation: a lipid IIA + a 1,2-diacyl-sn-glycero-3-phosphocholine = a lipid IIB + a 2-acyl-sn-glycero-3-phosphocholine
Participants:
- a lipid IIA [a lipid IIA(2−)]: CHEBI:193144; formula C29H45N3O26P2R4, charge -2; SMILES *[C@@H](O)CC(=O)N[C@H]1[C@H](OC[C@H]2O[C@H](OP(=O)([O-])O[C@H]3OC[C@H]([NH3+])[C@H](O)[C@H]3O)[C@H](NC(=O)C[C@@H](*)O)[C@@H](OC(=O)C[C@@H](*)O)[C@@H]2O)O[C@H](CO)[C@@H](OP(=O)([O-])[O-])[C@@H]1OC(=O)C[C@@H](*)O
- a 1,2-diacyl-sn-glycero-3-phosphocholine [1,2-diacyl-sn-glycero-3-phosphocholine]: CHEBI:57643; formula C10H18NO8PR2, charge 0; SMILES [1*]C(=O)OC[C@H](COP(=O)([O-])OCC[N+](C)(C)C)OC([2*])=O
- a lipid IIB [a lipid IIB(2−)]: CHEBI:193145; formula C30H44N3O27P2R5, charge -2; SMILES *C(=O)O[C@H](*)CC(=O)N[C@H]1[C@@H](OP(=O)([O-])O[C@H]2OC[C@H]([NH3+])[C@H](O)[C@H]2O)O[C@H](CO[C@@H]2O[C@H](CO)[C@@H](OP(=O)([O-])[O-])[C@H](OC(=O)C[C@@H](*)O)[C@H]2NC(=O)C[C@@H](*)O)[C@@H](O)[C@@H]1OC(=O)C[C@@H](*)O
- a 2-acyl-sn-glycero-3-phosphocholine [2-acyl-sn-glycero-3-phosphocholine]: CHEBI:57875; formula C9H19NO7PR, charge 0; SMILES [1*]C(=O)O[C@H](CO)COP(=O)([O-])OCC[N+](C)(C)C
Reaction SMILES (left to right): *[C@@H](O)CC(=O)N[C@H]1[C@H](OC[C@H]2O[C@H](OP(=O)([O-])O[C@H]3OC[C@H]([NH3+])[C@H](O)[C@H]3O)[C@H](NC(=O)C[C@@H](*)O)[C@@H](OC(=O)C[C@@H](*)O)[C@@H]2O)O[C@H](CO)[C@@H](OP(=O)([O-])[O-])[C@@H]1OC(=O)C[C@@H](*)O.[1*]C(=O)OC[C@]([H])(COP(=O)([O-])OCC[N+](C)(C)C)OC([2*])=O>>*C(=O)O[C@H](*)CC(=O)N[C@H]1[C@@H](OP(=O)([O-])O[C@H]2OC[C@H]([NH3+])[C@H](O)[C@H]2O)O[C@H](CO[C@@H]2O[C@H](CO)[C@@H](OP(=O)([O-])[O-])[C@H](OC(=O)C[C@@H](*)O)[C@H]2NC(=O)C[C@@H](*)O)[C@@H](O)[C@@H]1OC(=O)C[C@@H](*)O.[1*]C(=O)O[C@H](CO)COP(=O)([O-])OCC[N+](C)(C)C
Status: approved, chemically balanced.
General form of 1 reaction(s):
- lipid IIA + a 1-hexadecanoyl-2-acyl-sn-glycero-3-phosphocholine = lipid IIB + a 2-acyl-sn-glycero-3-phosphocholine (RHEA:46872)

Enzymes curated in Swiss-Prot (57 proteins, 57 organisms):
- Bordetella bronchiseptica (strain ATCC BAA-588 / NCTC 13252 / RB50) (Alcaligenes bronchisepticus): pagP, Lipid A acyltransferase PagP (Q7WFT9; by sequence model)
- Bordetella parapertussis (strain 12822 / ATCC BAA-587 / NCTC 13253): pagP, Lipid A acyltransferase PagP (Q7W4D1; by sequence model)
- Bordetella pertussis (strain CS): pagP, Lipid A acyltransferase PagP (F4LAC2; by sequence model)
- Bordetella pertussis (strain Tohama I / ATCC BAA-589 / NCTC 13251): pagP, Lipid A acyltransferase PagP (Q7VUS0; by sequence model)
- Citrobacter koseri (strain ATCC BAA-895 / CDC 4225-83 / SGSC4696): pagP, Lipid A acyltransferase PagP (A8AJI1; by sequence model)
- Citrobacter rodentium (strain ICC168) (Citrobacter freundii biotype 4280): pagP, Lipid A acyltransferase PagP (D2TMR7; by sequence model)
- Cronobacter sakazakii (Enterobacter sakazakii): pagP, Lipid A acyltransferase PagP (Q3ZUY0; by sequence model)
- Cronobacter sakazakii (strain ATCC BAA-894) (Enterobacter sakazakii): pagP, Lipid A acyltransferase PagP (A7MNQ4; by sequence model)
- Cronobacter turicensis (strain DSM 18703 / CCUG 55852 / LMG 23827 / z3032): pagP, Lipid A acyltransferase PagP (C9XYQ1; by sequence model)
- Dickeya chrysanthemi (strain Ech1591) (Dickeya zeae (strain Ech1591)): pagP, Lipid A acyltransferase PagP (C6CNE4; by sequence model)
- Dickeya dadantii (strain 3937) (Erwinia chrysanthemi (strain 3937)): pagP, Lipid A acyltransferase PagP (E0SLJ5; by sequence model)
- Dickeya zeae (strain Ech586) (Dickeya dadantii (strain Ech586)): pagP, Lipid A acyltransferase PagP (D2C1B0; by sequence model)
- Edwardsiella piscicida: pagP, Lipid A acyltransferase PagP (D0ZCI3; by sequence model)
- Edwardsiella tarda (strain FL6-60): pagP, Lipid A acyltransferase PagP (E0T5K2; by sequence model)
- Enterobacter cloacae: pagP, Lipid A acyltransferase PagP (D6DRS2; by sequence model)
- Enterobacter lignolyticus (strain SCF1): pagP, Lipid A acyltransferase PagP (E3G4M5; by sequence model)
- Erwinia amylovora (strain ATCC 49946 / CCPPB 0273 / Ea273 / 27-3): pagP, Lipid A acyltransferase PagP (D4I8K8; by sequence model)
- Erwinia amylovora (strain CFBP1430): pagP, Lipid A acyltransferase PagP (D4HYT3; by sequence model)
- Erwinia pyrifoliae (strain DSM 12162 / Ep1/96): pagP, Lipid A acyltransferase PagP (D0FUE8; by sequence model)
- Erwinia pyrifoliae (strain DSM 12163 / CIP 106111 / Ep16/96): pagP, Lipid A acyltransferase PagP (D2T3S6; by sequence model)
- Erwinia sp. (strain Ejp617): pagP, Lipid A acyltransferase PagP (E3DK69; by sequence model)
- Erwinia tasmaniensis (strain DSM 17950 / CFBP 7177 / CIP 109463 / NCPPB 4357 / Et1/99): pagP, Lipid A acyltransferase PagP (B2VBK5; by sequence model)
- Klebsiella pneumoniae subsp. pneumoniae (strain ATCC 700721 / MGH 78578): pagP, Lipid A acyltransferase PagP (A6T684; by sequence model)
- Laribacter hongkongensis (strain HLHK9): pagP, Lipid A acyltransferase PagP (C1D6F2; by sequence model)
- Legionella longbeachae serogroup 1 (strain NSW150): pagP, Lipid A acyltransferase PagP (D3HNB4; by sequence model)
- Legionella pneumophila: pagP, Lipid A acyltransferase PagP (Q93K12; by sequence model)
- Legionella pneumophila (strain Corby): pagP, Lipid A acyltransferase PagP (A5I9H6; by sequence model)
- Legionella pneumophila (strain Lens): pagP, Lipid A acyltransferase PagP (Q5X0J3; by sequence model)
- Legionella pneumophila (strain Paris): pagP, Lipid A acyltransferase PagP (Q5X966; by sequence model)
- Legionella pneumophila serogroup 1 (strain 2300/99 Alcoy): pagP, Lipid A acyltransferase PagP (D5T5P7; by sequence model)
- Legionella pneumophila subsp. pneumophila (strain Philadelphia 1 / ATCC 33152 / DSM 7513): pagP, Lipid A acyltransferase PagP (Q5ZZI5; by sequence model)
- Methylobacillus flagellatus (strain ATCC 51484 / DSM 6875 / VKM B-1610 / KT): pagP1, Lipid A acyltransferase PagP (Q1H2L0; by sequence model)
- Musicola paradisiaca (strain Ech703) (Dickeya paradisiaca) (Dickeya dadantii): pagP, Lipid A acyltransferase PagP (C6C6T1; by sequence model)
- Pantoea ananatis (strain AJ13355): pagP, Lipid A acyltransferase PagP (F2EP14; by sequence model)
- Pantoea ananatis (strain LMG 20103): pagP, Lipid A acyltransferase PagP (D4GM10; by sequence model)
- Pectobacterium atrosepticum (strain SCRI 1043 / ATCC BAA-672) (Erwinia carotovora subsp. atroseptica): pagP, Lipid A acyltransferase PagP (Q6DAS8; by sequence model)
- Pectobacterium carotovorum subsp. carotovorum (strain PC1): pagP, Lipid A acyltransferase PagP (C6DIA0; by sequence model)
- Pectobacterium parmentieri (strain WPP163) (Pectobacterium wasabiae (strain WPP163)): pagP, Lipid A acyltransferase PagP (D0KD36; by sequence model)
- Photorhabdus asymbiotica subsp. asymbiotica (strain ATCC 43949 / 3105-77) (Xenorhabdus luminescens (strain 2)): pagP, Lipid A acyltransferase PagP (C7BTJ1; by sequence model)
- Photorhabdus laumondii subsp. laumondii (strain DSM 15139 / CIP 105565 / TT01) (Photorhabdus luminescens subsp. laumondii): pagP, Lipid A acyltransferase PagP (Q7N3D3; by sequence model)
- Proteus mirabilis (strain HI4320): pagP, Lipid A acyltransferase PagP (B4EYA9; by sequence model)
- Salmonella paratyphi A (strain ATCC 9150 / SARB42): pagP, Lipid A acyltransferase PagP (Q5PM92; by sequence model)
- Salmonella paratyphi C (strain RKS4594): pagP, Lipid A acyltransferase PagP (C0PW57; by sequence model)
- Salmonella typhi: pagP, Lipid A acyltransferase PagP (Q8Z8I4; by sequence model)
- Salmonella typhimurium (strain LT2 / SGSC1412 / ATCC 700720): pagP, Lipid A acyltransferase PagP (Q8ZR06; by sequence model)
- Serratia proteamaculans (strain 568): pagP, Lipid A acyltransferase PagP (A8GAF7; by sequence model)
- Shigella boydii serotype 4 (strain Sb227): pagP, Lipid A acyltransferase PagP (Q324S0; by sequence model)
- Shigella flexneri: pagP, Lipid A acyltransferase PagP (Q83LW9; by sequence model)
- Shigella flexneri serotype 5b (strain 8401): pagP, Lipid A acyltransferase PagP (Q0T6N3; by sequence model)
- Shigella flexneri serotype X (strain 2002017): pagP, Lipid A acyltransferase PagP (D2AA19; by sequence model)
- Sodalis glossinidius (strain morsitans): pagP, Lipid A acyltransferase PagP (Q2NSM3; by sequence model)
- Yersinia enterocolitica serotype O:8 / biotype 1B (strain NCTC 13174 / 8081): pagP, Lipid A acyltransferase PagP (A1JM47; by sequence model)
- Yersinia pestis: pagP, Lipid A acyltransferase PagP (Q8D091; by sequence model)
- Yersinia pestis (strain Z176003): pagP, Lipid A acyltransferase PagP (D5B7J8; by sequence model)
- Yersinia pestis bv. Antiqua (strain Antiqua): pagP, Lipid A acyltransferase PagP (Q1C8Y7; by sequence model)
- Yersinia pestis bv. Antiqua (strain Nepal516): pagP, Lipid A acyltransferase PagP (Q1CH24; by sequence model)
- Yersinia pseudotuberculosis serotype IB (strain PB1/+): pagP, Lipid A acyltransferase PagP (B2K0E2; by sequence model)

Literature: PMID:11013210, PMID:20826347
